A KEGG ortholog group

Functional classification
* KEGG Orthology (KO) > Brite Hierarchies > Protein families: metabolism > Peptidases and inhibitors
* Peptidases and inhibitors > Metallo peptidases > Family M20

The ortholog described above: amidohydrolase
KEGG ortholog K14665
Symbol: amhX
EC: 3.5.1.-

Genes in model organisms
* Bacillus subtilis subsp. subtilis 168: amhX

Cross-references
* COG: COG1473

References
* Kempf B and Bremer E. A novel amidohydrolase gene from Bacillus subtilis cloning: DNA-sequence analysis and map position of amhX. FEMS Microbiol Lett 141:129-37 (1996) PMID:8768514
